MFG-E8 secreted by chondrocytes in modulating chondrocyte homeostasis, senescence, and synovial macrophage polarization during OA
MFG-E8 regulated by miR-99b-5p protects against osteoarthritis by targeting chondrocyte senescence and macrophage reprogramming via the NF-κB pathway. Yuheng Lu, et al. Cell Death Dis. 2021 Jun;12(6):533. PMC8144578, F7

Increased miR-99b-5p inhibited MFG-E8 expression and secretion in OA, while decreased MFG-E8 disrupted chondrocyte homeostasis, promoted chondrocyte senescence, and unbalanced synovial macrophage polarization through NF-κB signaling, thus accelerated OA progression.
